Drusen, Radial, Autosomal Dominant
Organism: Homo sapiens
Source: DisGeNet, disease

Members (3):
1. CFH, CFI, EFEMP1